EGFL7
Organism: Homo sapiens
Protein name: Epidermal growth factor-like protein 7

Receptors in cell-cell communication lists:
ITGAV (Integrin alpha-V): listed by ConnectomeDB2025; PMID 29483510
ITGB3 (Integrin beta-3): listed by ConnectomeDB2025; PMID 29483510
NOTCH1 (Neurogenic locus notch homolog protein 1): listed by ConnectomeDB2025; PMID 19503073
NOTCH2 (Neurogenic locus notch homolog protein 2): listed by ConnectomeDB2025; PMID 19503073
NOTCH3 (Neurogenic locus notch homolog protein 3): listed by ConnectomeDB2025; PMID 19503073